# hsa-miR-646

Organism: Mus musculus
Source: miRTarBase
Content: experimentally tested microRNA to target interactions; genes are those of the organism named

Weak evidence from HITS-CLIP聽, PMID 24038734 (1):
Cask
